Curated chemical-gene interactions, Comparative Toxicogenomics Database
Organism: organism not stated

The compound binds to protein:
- GSR (PMID 21988407)

Compound: S-(1,2-dichlorovinyl)-L-cysteine sulfoxide (MeSH C534676)
